4-amino-2-methyl-5-diphosphomethylpyrimidine biosynthesis

Organism: Bacillus subtilis 168
Source: BsubCyc 2.6

Identifier: PWY-6890
Synonyms: HMP-PP biosynthesis
Pathway class: Thiamine Biosynthesis
Part of: superpathway of thiamin diphosphate biosynthesis II
Linked pathways: 4-amino-2-methyl-5-diphosphomethylpyrimidine -> thiamin diphosphate biosynthesis II (Bacillus); thiamin -> salvage; 5-amino-1-(5-phospho-β-D-ribosyl)imidazole -> 5-Aminoimidazole Ribonucleotide Biosynthesis; L-tyrosine -> tyrosine biosynthesis I
Evidence: computational, experimental

Summary:
General Background

Thiamin, also known as vitamin B1, is known to play a fundamental role in energy metabolism. Its discovery followed from the original early research on the anti-beriberi factor found in rice bran. Beriberi, a neurological disease, was particularly prevalent in Asia, where the refining of rice resulted in the removal of the thiamin-containing husk. The anti-beriberi substance was crystallized from rice polishings by Jansen and Donath in 1926. The structure and synthesis of thiamin were reported by Williams. The compound was named thiamine when it was believed to be an amine. When it became clear that it is not an amine, the 'e' was dropped, and the name was changed to thiamin [PMID 16550223].

Thiamin biosynthesis in bacteria is composed of the separate formation of the pyrimidine and thiazole moieties, which are subsequently coupled to form thiamin phosphate (see for example thiamin diphosphate biosynthesis II (Bacillus)).

About This Pathway

This pathway describes the synthesis of the pyrimidine moiety of thiamin. Starting with 5-amino-1-(5-phospho-β-D-ribosyl)imidazole, an intermdiate in purine biosynthesis, two enzymatic steps, catalyzed by ThiC and ThiD, produce 4-amino-2-methyl-5-diphosphomethylpyrimidine. The first reaction is one of the most complicated rearrangement reactions known. The ThiC enzyme belongs to the radical SAM family, all members of which utilize S-adenosyl-L-methionine (SAM) to generate an 5'-deoxyadenosyl radical that in turn serves as an oxidant for a wide variety of enzymatic reactions [PMID 18953358]. The first stage of catalysis is the reduction of SAM to produce L-methionine and a 5-deoxyadenosyl radical, which is generated at the active site. The radical reacts directly with the substrate to catalyze a complex rearrangement reaction that includes two iterative hydrogen atom abstractions (which necessitates the regeneration of the radical following the first abstraction). C1' and C3' of the substrate, which are not inorporated into the product, are converted to formate and carbon monoxide, respectively [PMID 20886485].

The second enzyme, ThiD, is a simple kinase. It is a bifunctional enzyme, and can also phosphorylate hydroxymethylpyrimidine, as a part of a thiamin salvage pathway (see thiamin salvage II) [PMID 14973012].

Steps:
1. 5-amino-1-(5-phospho-β-D-ribosyl)imidazole + S-adenosyl-L-methionine => 4-amino-2-methyl-5-phosphomethylpyrimidine + 5'-deoxyadenosine + L-methionine + formate + carbon monoxide + 3 H+ (EC 4.1.99.17; PYRIMSYN1-RXN)
   enzyme: phosphomethylpyrimidine synthase, encoded by thiC (BSU08790); inhibited by thiamin, 4-amino-2-methyl-5-phosphomethylpyrimidine; evidence: experimental, PMID 9370266
2. 4-amino-2-methyl-5-phosphomethylpyrimidine + ATP => 4-amino-2-methyl-5-diphosphomethylpyrimidine + ADP (EC 2.7.4.7; PYRIMSYN3-RXN)
   enzyme: 4-amino-2-methyl-5-phosphomethylpyrimidine kinase, encoded by thiD (BSU11710); evidence: experimental, PMID 14973012

Genes (2): thiC, thiD
